# Hair follicles
Organism: Homo sapiens
Source: UniProt tissue, tissue

Members (37):
ACTRT1, ALOX12B, BLK, BMAL1, BNC1, CIB1, CLOCK, CNR2, CYP4F8, EDA, FGFBP1, FLOT2, HMCN1, HPSE, KRT33A, KRT34, KRT36, KRT84, KRTAP4-1, KRTAP4-11, KRTAP4-12, KRTAP4-4, KRTAP4-5, KRTAP4-6, KRTAP4-7, KRTAP4-8, KRTAP4-9, LIPH, MPLKIP, NLRP1, OR2AT4, PADI3, PER1, RARRES2, RIPK4, TCF7L1, TMEM79